EIF3J: innate immunity interactions
Curated in InnateDB. Organism: Homo sapiens.

Complex of 11 interactors (physical association). coimmunoprecipitation, epithelial cell, cervical cancer cell line, PMID 18628297